Reaction: CTP + Phosphatidic acid (homo sapiens, C16:0, C18:1) = diphosphate + CDP diacylglycerol (homo sapiens, C16:0, C18:1)
Not balanced or not checked.
Compounds:
- CTP (MNXM1103718; chebi:37563), C9H12N3O14P3, charge -4, SMILES NC1=NC(=O)N([C@@H]2O[C@H](COP(=O)([O-])OP(=O)([O-])OP(=O)([O-])[O-])[C@@H](O)[C@H]2O)C=C1
- Phosphatidic acid (homo sapiens, C16:0, C18:1) (MNXM146429; biggM:pa_hs_16_0_18_1)
- diphosphate (MNXM11; chebi:33019), HO7P2, charge -3, SMILES [H]OP(=O)([O-])OP(=O)([O-])[O-]
- CDP diacylglycerol (homo sapiens, C16:0, C18:1) (MNXM148142; biggM:cdpdag_hs_16_0_18_1)

The same reaction in each source database:
- BiGG: Diphosphate + CDP diacylglycerol (homo sapiens, C16:0, C18:1) = CTP C9H12N3O14P3 + H+ + Phosphatidic acid (homo sapiens, C16:0, C18:1)

Names: Phosphatidate cytidylyltransferase (C16:0, C18:1)

Source identifiers: BiGG CDS_16_0_18_1
MetaNetX MNXR96566
